Pathway figure: We shall overcome (drug resistance) some day
Paper: We shall overcome (drug resistance) some day. Geeta G. Sharma, et al. Oncotarget. 2019 Jan 4;10(2):84-85. PMC6349439, F1
Possible Homo sapiens genes, matched automatically to the figure's text: ALK, STAT3, EGFR

Caption: Off-target resistance mechanisms generally involve activation of bypass signalling pathways (blue boxes) which could be downstream of the oncogenic driver pathway (red box) or a parallel signalling pathway that could sustain survival and proliferation of tumor cells even in the presence of the TKI. This off-target resistance could be overcome by using a combination of lorlatinib treatment with other inhibitors such as pictilisib (PI3K inhibitor), trametinib (MAPK inhibitor), erlotinib (EGFR inhibitor) or afatinib (HER4 inhibitor) based on the involvement of the respective signalling pathways.
